alanine degradation III

Organism: Saccharomyces cerevisiae S288C
Source: YeastCyc 27.5

Steps:
1. 2-oxoglutarate + L-alanine <=> L-glutamate + pyruvate (EC 2.6.1.2; ALANINE-AMINOTRANSFERASE-RXN)
   enzyme: alanine aminotransferase, encoded by ALT1 (YLR089C); evidence: experimental, PMID 19396236
   enzyme: transaminase, encoded by ALT2 (YDR111C)

Genes (2): ALT1, ALT2

Identifier: ALANINE-DEG3-PWY
Pathway class: L-alanine Degradation
Evidence: computational, experimental
References: PMID 19396236
